ANKRD36B (Homo sapiens): relations recorded in Comparative Toxicogenomics Database
Pathway Commons computed the links between genes from records about chemicals. Many just mean that two genes share a chemical or a treatment in the cited papers.

ANKRD36B has its expression controlled by ESR2 [PMID 20884965]; INS [PMID 28628672]; NOG [PMID 27188386].
ANKRD36B has its state changed by AQP7 [PMID 11972053, 32406909]; AQP9 [PMID 11972053, 19341753, 32406909]; AS3MT [PMID 28537708, 32406909]; CTSL [PMID 23968587, 32406909]; GSTO1 [PMID 16930657, 32406909]; PNP [PMID 12928150, 19248796, 32406909]; SLCO1B1 [PMID 16479312, 32406909].
ANKRD36B is affected by 3-isobutyl-1-methyl-7H-xanthine [PMID 28628672]; 4,4'-sulfonyldiphenol [PMID 28628672]; 5-fluorouracil [PMID 16584549]; Resveratrol [PMID 23557933]; acrylamide [PMID 32763439]; all-trans-retinoic acid [PMID 33167477]; aristolochic acid A [PMID 33212167]; arsenite(3-) [PMID 32406909]; avobenzone [PMID 31016361]; benzo[a]pyrene diol epoxide I [PMID 26238291]; bisphenol F [PMID 28628672]; copper(II) sulfate [PMID 19549813]; crotonaldehyde [PMID 20471460]; cyclosporin A [PMID 27989131]; dexamethasone [PMID 28628672]; diuron [PMID 35967413]; dorsomorphin [PMID 27188386]; genistein [PMID 20884965]; indometacin [PMID 28628672]; mercury dibromide [PMID 26272509]; p-chloromercuribenzoic acid [PMID 26272509, 27188386]; paracetamol [PMID 21420995, 26690555]; paraquat [PMID 35182771]; phenylmercury acetate [PMID 26272509, 27188386]; sodium arsenite [PMID 29301061].
ANKRD36B is affected by trichostatin A [PMID 24935251, 26272509]; valproic acid [PMID 24935251, 26272509]; vorinostat [PMID 27188386].
ANKRD36B is in a complex with G3BP1.